Complex: SCF(TIR1) ubiquitin ligase complex, variant CUL1-RBX1B-ASK10
Organism: Arabidopsis thaliana
Complex Portal accession: CPX-1544
Also called: CRL1 complex; Cullin-RING Ligase 1 complex; Cullin-RING ubiquitin Ligase 1 complex; Cullin-Really Interesting New Gene E3 Ligase 1; Cullin-RING E3 ubiquitin ligase 1; SCF-TIR1 ubiquitin-ligase complex
Assembly: Heterotetramer

SCF-TIR1 is a member of the SCF (Skp1-Cullin-F-box) E3 ubiquitin ligase family, which catalyse the last step of ubiquitination cascade, promoting transfer of ubiquitin from an E2 enzyme to form a covalent bond with a substrate lysine. It perceives auxin signal and degrades Aux/IAA transcription repressors.

Properties: CUL1 is elongated and functions as a scaffold in the complex. ASK10 binds to the N-terminal region of CUL1 and acts as an adapter recruiting the F-box protein TIR1 which binds to indole-3-acetic acid (IAA) and the substrate, Aux/IAA transcription repressors. RBX1B binds to the C-terminal cullin-homology domain of CUL1 and recruits E2 enzyme. The leucine-rich repeat domain of TIR1 contains an inositol hexakisphosphate co-factor and recognizes auxin and the Aux/IAA polypeptide substrate through a single surface pocket. Anchored to the base of the TIR1 pocket, auxin binds to a partially promiscuous site. Docked on top of auxin, the Aux/IAA substrate peptide occupies the rest of the TIR1 pocket and completely encloses the hormone-binding site. By filling in a hydrophobic cavity at the protein interface, auxin enhances the TIR1-substrate interactions by acting as a molecular glue.

Gene Ontology: response to auxin (GO:0009733); SCF ubiquitin ligase complex (GO:0019005); auxin-activated signaling pathway (GO:0009734)

Components:
myo-inositol hexakisphosphate (CHEBI:17401), 1 copy
zinc(2+) (CHEBI:29105), 3 copies
TIR1 (Protein TRANSPORT INHIBITOR RESPONSE 1, UniProt Q570C0), 1 copy
CUL1 (Cullin-1, UniProt Q94AH6), 1 copy
ASK10 (SKP1-like protein 10, UniProt Q9LSX8), 1 copy
RBX1B (RING-box protein 1b, UniProt Q9M2B0), 1 copy

Ligands: indole-3-acetic acid (IAA) (CHEBI:16411)
EC: 2.3.2.27
Evidence: biological system reconstruction evidence based on inference from background scientific knowledge used in manual assertion (ECO:0005547)
References: PMID 17410169, PMID 21554755